MNXR150597: protein O-GlcNAc transferase

Reaction: UDP (MNXM1102128) + H(+) (MNXM1) + O-(N-acetyl-beta-D-glucosaminyl)-L-threonine residue (MNXM727791) = UDP-N-acetyl-alpha-D-glucosamine (MNXM1104529) + L-threonine residue (MNXM729162)
Mass and charge balanced.
Compounds:
- UDP (MNXM1102128; chebi:58223), C9H11N2O12P2, charge -3, SMILES O=C1C=CN([C@@H]2O[C@H](COP(=O)([O-])OP(=O)([O-])[O-])[C@@H](O)[C@H]2O)C(=O)N1
- H(+) (MNXM1; mnx:PROTON), H, charge 1, SMILES [H+]
- O-(N-acetyl-beta-D-glucosaminyl)-L-threonine residue (MNXM727791; chebi:90840), C12H20N2O7*2, charge 0, SMILES [*]N[C@H](C([*])=O)[C@@H](C)O[C@@H]1O[C@H](CO)[C@@H](O)[C@H](O)[C@H]1NC(C)=O
- UDP-N-acetyl-alpha-D-glucosamine (MNXM1104529; chebi:57705), C17H25N3O17P2, charge -2, SMILES CC(=O)N[C@H]1[C@@H](OP(=O)([O-])OP(=O)([O-])OC[C@H]2O[C@@H](N3C=CC(=O)NC3=O)[C@H](O)[C@@H]2O)O[C@H](CO)[C@@H](O)[C@@H]1O
- L-threonine residue (MNXM729162; chebi:30013), C4H7NO2*2, charge 0, SMILES [*]N[C@H](C([*])=O)[C@@H](C)O
EC numbers: 2.4.1.255 (protein O-GlcNAc transferase)

The same reaction in each source database:
- MetaCyc RXN-11890: UDP-N-acetyl-alpha-D-glucosamine + a [protein]-L-threonine => UDP + an N-acetyl-beta-D-glucosaminyl-L-threonine-[protein] + H+
